Complex: RXRalpha-RXRalpha retinoic acid receptor complex
Organism: Homo sapiens
Complex Portal accession: CPX-664
Also called: NR2B1:NR2B1 complex
Assembly: Homodimer

Member of the nuclear receptor family of ligand-regulated transcription factor complexes controlling the expression of numerous genes with a role in cellular differentiation, proliferation and apoptosis. Retinoid X nuclear receptors (RXRs) forms transcriptionally active homodimers although their physiological significance is not clear.

Properties: All RXR dimers cooperatively bind response elements composed of two hexameric half-sites arranged in a direct repeat configuration with characteristic inter-half-site spacings of 1-5 base-pairs (known as DR1-DR5, respectively), giving the complex specificity for a 12-mer motif. DR motifs are asymmetric and can be read in one direction only. RXR homodimers preferentially bind to DR1. RXR first dimerizes, then binds to the DNA which involves polar functional groups in the minor grooves of DNA, as well as a well-ordered hydration spine associating with the DNA structure. A minor groove compression at the protein-protein junction is also electrostatically favorable.

Gene Ontology: retinoic acid-responsive element binding (GO:0044323); retinoic acid binding (GO:0001972); DNA-binding transcription factor activity, RNA polymerase II-specific (GO:0000981); mRNA transcription from RNA polymerase II promoter (GO:0042789); RNA polymerase II transcription factor complex (GO:0090575); positive regulation of transcription from RNA polymerase II promoter (GO:0045944); retinoic acid receptor signaling pathway (GO:0048384)

Components:
RXRA (Retinoic acid receptor RXR-alpha, UniProt P19793), 2 copies

Ligands: 9-cis-retinoic acid (CHEBI:50648)
PDB structures: 3nsp, 6hn6, 1g5y, 1rxr, 3nsq, 5zqu, 7cfo, 6jno, 4n8r, 1g1u, 1fby, 4n5g, 5tbp, 4cn5, 4cn7, 1by4, 4cn3
Evidence: physical interaction evidence used in manual assertion (ECO:0000353); wwpdb:4cn2
References: PMID 25645674, PMID 10669605, PMID 1309942